U 0126
Sus scrofa, Comparative Toxicogenomics Database, MeSH C113580

U 0126 results in decreased phosphorylation of protein:
- MAPK1, MAPK3 (PMID 31400776)

Interactions in context:
- U 0126 affects the reaction [etoxazole affects the phosphorylation of AKT1 protein] (PMID 31744678)
- U 0126 inhibits the reaction [aristolochic acid I results in increased expression of ALOX5AP protein] (PMID 21658425)
- U 0126 inhibits the reaction [aristolochic acid I results in increased cleavage of and results in increased activity of CASP3 protein] (PMID 21658425)
- U 0126 inhibits the reaction [aristolochic acid I results in increased phosphorylation of and results in increased activity of MAPK1 protein] (PMID 21658425)
- U 0126 inhibits the reaction [etoxazole results in increased phosphorylation of MAPK1 protein] (PMID 31744678)
- U 0126 promotes the reaction [Ivermectin results in decreased phosphorylation of MAPK1 protein] (PMID 31400776)
- U 0126 inhibits the reaction [aristolochic acid I results in increased phosphorylation of and results in increased activity of MAPK3 protein] (PMID 21658425)
- U 0126 inhibits the reaction [etoxazole results in increased phosphorylation of MAPK3 protein] (PMID 31744678)
- U 0126 promotes the reaction [Ivermectin results in decreased phosphorylation of MAPK3 protein] (PMID 31400776)
- U 0126 inhibits the reaction [etoxazole results in increased phosphorylation of MAPK8 protein] (PMID 31744678)
- U 0126 promotes the reaction [Ivermectin results in decreased phosphorylation of MAPK8 protein] (PMID 31400776)
- U 0126 promotes the reaction [Ivermectin results in decreased phosphorylation of MAPK9 protein] (PMID 31400776)
- U 0126 inhibits the reaction [aristolochic acid I results in increased expression of MGST3 protein] (PMID 21658425)
- U 0126 affects the reaction [etoxazole affects the phosphorylation of RPS6 protein] (PMID 31744678)
- U 0126 promotes the reaction [Ivermectin results in decreased phosphorylation of RPS6KA1 protein] (PMID 31400776)
- U 0126 affects the reaction [etoxazole affects the phosphorylation of RPS6KB1 protein] (PMID 31744678)

Effects on cell and tissue processes:
- U 0126 inhibits the reaction [Ivermectin results in increased negative regulation of cell population proliferation], in Uterus, Epithelial Cells, Cells, Cultured (PMID 31400776)
